Relations of Homo sapiens RPS17 in Comparative Toxicogenomics Database, through Pathway Commons
This database curates links between chemicals and genes. Its gene-to-gene pairs are inferred by rule, often only because both genes are linked to the same chemical, so the cited papers may not show a direct effect.

RPS17 has its expression controlled by FGF2 [PMID 37664457]; INS [PMID 28628672].
RPS17 has its state changed by OGA.
RPS17 is affected by 17beta-estradiol [PMID 11179685]; 2,2',4,4'-Tetrabromodiphenyl ether [PMID 31675489]; 2,3,7,8-tetrachlorodibenzodioxine [PMID 11179685]; 2,4-dibromophenyl 2,4,6-tribromophenyl ether [PMID 31675489]; 3,3'-diindolylmethane [PMID 11179685]; 3-isobutyl-1-methyl-7H-xanthine [PMID 28628672]; CD437 [PMID 12958071]; FR900359 [PMID 37730182]; acrolein [PMID 32699268, 32845096]; aflatoxin B1 [PMID 27153756]; alpha-pinene [PMID 32699268]; artenimol; atrazine [PMID 22378314]; bisphenol A [PMID 31675489, 37567409]; bisphenol F [PMID 28628672]; caffeine [PMID 35688186]; chloropicrin [PMID 26352163]; decabromodiphenyl ether [PMID 31675489]; dexamethasone [PMID 28628672]; enzyme inhibitor [PMID 23301498]; indometacin [PMID 28628672]; ivermectin [PMID 32959892]; ozone [PMID 32699268, 32845096]; perfluorooctanoic acid [PMID 26879310]; potassium dichromate [PMID 11678601].
RPS17 is affected by ribonucleotide; sodium arsenite [PMID 30528433]; volatile organic compound [PMID 32699268].